Pathway figure: Heme Synthesis Pathway of Porphyria Cutanea TardeAbbreviations: ALA, alpha-linolenic acid; CoA, coenzyme A; ROS, reactive oxygen species; UROD, uroporphyrinogen decarboxylase
Paper: A Case-Based Review of Iron Overload With an Emphasis on Porphyria Cutanea Tarda, Hepatitis C, C282Y Heterozygosity, and Coronary Artery Disease. Leila Hashemi, et al. Fed Pract. 2020 Feb;37(2):95-100. PMC7138343, F1

Caption: The Heme Synthesis Pathway of Porphyria Cutanea TardeAbbreviations: ALA, alpha-linolenic acid; CoA, coenzyme A; ROS, reactive oxygen species; UROD, uroporphyrinogen decarboxylase. Hepatitis C and C282Y heterozygosity can decrease UROD activity and therefore decrease conversion of uroporphyrinogen to coproporphyrinogen, which in turn, can be oxidized in the presence of P450 1A2. Also, iron overload may increase oxidative stress (ROS) which can induce ALA synthase and increase the production of ALA, which in turn, may increase uroporphyrinogen production. Alcohol, smoking, chemicals, and estrogen also induce ALA synthase and increase production of uroporphyrinogen.
